Curated chemical-gene interactions, Comparative Toxicogenomics Database
Organism: Homo sapiens

The compound analog results in increased expression of protein:
- H2AX (PMID 31154085)

Interactions in context:
- CYP3A4 protein results in increased metabolism of the compound (PMID 33884520)
- CYP3A4 protein results in increased susceptibility to the compound (PMID 32910235)

Effects on cell and tissue processes:
- [CYP3A4 protein results in increased susceptibility to the compound] which results in decreased cellular metabolic process, in Hep G2 Cells (PMID 32910235)
- the compound analog results in decreased cellular metabolic process, in Liver, Cell Line (PMID 31154085)
- [[CYP3A4 protein results in increased metabolism of the compound] which affects mitotic cell cycle process] which results in increased G2/M transition of mitotic cell cycle, in Hep G2 Cells (PMID 33884520)
- [CYP3A4 protein results in increased metabolism of the compound] which affects mitotic cell cycle process, in Hep G2 Cells (PMID 33884520)
- [[CYP3A4 protein results in increased metabolism of the compound] which affects mitotic cell cycle process] which results in increased mitotic S phase, in Hep G2 Cells (PMID 33884520)
- [CYP3A4 protein results in increased metabolism of the compound] which results in decreased mitotic metaphase plate congression, in Hep G2 Cells (PMID 33884520)
- [CYP3A4 protein results in increased metabolism of the compound] which results in increased mitotic spindle pole body duplication, in Hep G2 Cells (PMID 33884520)

Compound: indicine (MeSH C018336)
